Myo-II (Nonmuscle myosin II)
Signalling relations curated in SPIKE. Organism: Homo sapiens.

- Complex with members: MYH10
- Upstream: ROCK1 activates (+) Myo-II, acting on MYH10 [Glotzer 2005, PMID 15774750]